Category: oncogene
Organism: Homo sapiens
Source: CancerGeneCensus, role

Members (110):
1. A1CF, ACVR1, AKT1, AKT2, AKT3, AR, ARAF, ARHGAP5, BCL2L12, CACNA1D, CALR, CARD11, CCNE1, CCR4, CCR7, CD28, CD79A, CD79B, CDH17, CDK4, CHD4, CSF1R, CSF3R, CTNNA2, CTNND2, CXCR4, CYSLTR2, DDR2, DGCR8, EGFR, ERBB3, FGFR4, FLT3, FLT4, FOXA1, FUBP1, GATA2, GNA11, GNAQ, GNAS, GRM3, H3-3A, H3C11, HIF1A, HRAS, IDH1, IDH2, IKBKB, IL6ST, IL7R
2. JAK3, JUN, KAT7, KCNJ5, KDR, KIT, KNSTRN, KRAS, MACC1, MAP2K1, MAP2K2, MAPK1, MDM2, MDM4, MET, MITF, MPL, MTOR, MUC16, MUC4, MYCL, MYCN, MYD88, MYOD1, NRAS, NT5C2, PIK3CA, PIK3CB, PIK3R2, PPM1D, PREX2, PRKACA, PTPN11, RAC1, RAP1B, REL, RICTOR, ROCK1, RRAS2, SALL4, SETDB1, SF3B1, SGK1, SIX1, SIX2, SKI, SMO, SOX2, SRC, SRSF2
3. STAT3, TMSB4X, TNC, TRRAP, U2AF1, UBR5, USP8, WAS, XPO1, ZEB1